Kinase or kinase group: ZAP70 (zeta chain of T cell receptor associated protein kinase 70)
Organism: Homo sapiens
Source: Phospho.ELM

Substrates and sites (8):
- MAPK14 (mitogen-activated protein kinase 14): Y323
- DBNL (drebrin like): Y334; Y344
- SHC1 (SHC adaptor protein 1): Y427; Y349; Y350
- GAB2 (GRB2 associated binding protein 2): Y614
- SH2B3 (SH2B adaptor protein 3): Y273
- ZAP70 (zeta chain of T cell receptor associated protein kinase 70): Y292; Y492; Y493; Y315; Y126
- LCP2 (lymphocyte cytosolic protein 2): Y128; Y145; Y113
- DUSP3 (dual specificity phosphatase 3): Y138
